OptFlux repository model iHZ565: Nicotinate and Nicotinamide
Organism: Sinorhizobium meliloti 1021
12 reactions and 16 genes.

reaction | equation | compartment | EC | gene rule | PMID
Ferredoxinnadp reductase | 2 ferredoxin (reduced) 2[4Fe-4S] + H+ + NADP+ <=> 2 ferredoxin (oxidized) 2[4Fe-4S] + NADPH | cytosol | 1.18.1.2 | (SMc02122) and (SMa0811) | -
NAD transhydrogenase | NAD+ + NADPH => NADH + NADP+ | cytosol | 1.6.1.1 | (SMc00300) or (SMc03950) or ((SMc03939) and (SMc03938)) | -
nicotinate-nucleotide diphosphorylase (carboxylating) | 2 H+ + 5-Phospho-alpha-D-ribose 1-diphosphate + Quinolinate => CO2 + Nicotinate D-ribonucleotide + Diphosphate | cytosol | 2.4.2.19 | SMc02598 | -
nicotinate-nucleotide adenylyltransferase | ATP + H+ + Nicotinate D-ribonucleotide <=> Deamino-NAD+ + Diphosphate | cytosol | 2.7.7.18 | SMc03778 | -
NAD synthase (glutamine-hydrolysing) | ATP + Deamino-NAD+ + L-Glutamine + H2O => AMP + L-Glutamate + H+ + NAD+ + Diphosphate | cytosol | 6.3.1.5 | (SM_b20649) or (SMc00161) | -
5'-nucleotidase | H2O + Nicotinate D-ribonucleotide => Nicotinate D-ribonucleoside + Phosphate | cytosol | 3.1.3.5 | (SMc02063) or (SMc04018) | -
nucleotide phosphatase | H+ + Nicotinate + alpha-D-Ribose 1-phosphate <=> Nicotinate D-ribonucleoside + Phosphate | cytosol | 2.4.2.1 | SMc04123 | -
NAPRTase (rev) | H+ + Nicotinate + 5-Phospho-alpha-D-ribose 1-diphosphate <=> Nicotinate D-ribonucleotide + Diphosphate | cytosol | 2.4.2.11 | SMc02276 | -
5'-nucleotidase (dTMP) | H2O + NMN => Phosphate + N-Ribosylnicotinamide | cytosol | 3.1.3.5 | (SMc02063) or (SMc04018) | -
NMN nucleosidase | Phosphate + N-Ribosylnicotinamide => H+ + Nicotinamide + alpha-D-Ribose 5-phosphate | cytosol | 3.2.2.1 | SMc01105 | -
nicotinamidase | H2O + Nicotinamide => Nicotinate + Ammonium | cytosol | 3.5.1.19 | SMc02275 | -
nicotinamide-nucleotide adenylyltransferase | ATP + H+ + NMN <=> NAD+ + Diphosphate | cytosol | 2.7.7.18 | SMc03778 | -